Regulation of glutamate metabolic pathway by phagocytic stimuli inferred by the gene expression profile
Genome-wide transcriptional changes induced by phagocytosis or growth on bacteria in Dictyostelium. Alessio Sillo, et al. BMC Genomics. 2008;9:291-291. PMC2443395, F9

Regulation of glutamate metabolic pathway by phagocytic stimuli inferred by the gene expression profile. Twenty genes involved in aminoacid metabolism are detected in the DNA microarray. Of these, 14 are directly or indirectly linked to glutamate metabolism, as shown in the Figure. Over- and under-expressed genes are shown in yellow and grey, respectively. GadA (DDB0206436) and gadB (DDB0188068), encode the glutamate decarboxylase A and B [51], respectively and are strongly over-expressed. Up-regulated are also a putative proline dehydrogenase (prodhA, DDB0167252), which catalyzes the formation of L-glutamic acid γ-semialdehyde, the histidine ammonia lyase (hisl, DDB0187742) and the glutamic acid formiiminotransferase (ftcdA, DDB0187716), which are both involved in the major pathway for converting histidine to glutamic acid. Up-regulated is also the gene for the 10-formyltetrahydrofolate synthetase (fths, DDB0188868), which generates a potential substrate for the formiimino group released by the formiiminotransferase. Slightly up-regulated is also the gene for the glutamate dehydrogenase (gdhA, DDB0187484), which leads to α-ketoglutarate formation from L-glutamic acid. Downregulated are seven genes encoding putative enzymes involved in the conversion of L-glutamic acid to, respectively, L-ornithine (argC, DDB0186887, argD, DDB0190334 and argE, DDB0189404), serine (serA, DDB0203991 and serC, DDB0190692) or lysine (aass, DDB0218638 and sdh, DDB0186419). In the assumption that the regulation of all these genes is reflected at enzymatic level, a preferential accumulation of glutamate and its conversion to GABA and α-ketoglutarate could be inferred.

Possible Homo sapiens genes, matched automatically to the figure's text: PRODH, AASS, PHGDH, SDHB
